luteolin triglucuronide biosynthesis (MetaCyc pathway; reactions matched in BKMS-react)

- glucuronosyltransferase (EC 2.4.1.17) [Homo sapiens UGT1A10, UGT1A1, UGT1A3, UGT1A4, UGT1A5, UGT1A6, UGT1A7, UGT1A8, UGT1A9, UGT2A1, UGT2A2, UGT2A3; Mus musculus Ugt1a1, Ugt1a2, Ugt1a6, Ugt1a7, Ugt1a9, Ugt2a1, Ugt2a2, Ugt2a3, Ugt2b17; Arabidopsis thaliana IPUT1]; luteolin 7-O-glucuronosyltransferase (EC 2.4.1.189): UDP-alpha-D-glucuronate + luteolin = UDP + luteolin 7-O-beta-D-glucuronide
   note: luteolin 7-O-glucuronosyltransferase; natural substrates
   ids: KEGG R03589; MetaCyc LUTEOLIN-7-O-GLUCORONOSYLTRANSFERASE-RXN; BRENDA BR44184
- luteolin-7-O-glucuronide 2''-O-glucuronosyltransferase (EC 2.4.1.190): UDP-alpha-D-glucuronate + luteolin 7-O-beta-D-glucuronide = UDP + luteolin 7-O-[beta-D-glucuronosyl-(1->2)-beta-D-glucuronide]
   note: luteolin-7-O-glucuronide 2''-O-glucuronosyltransferase; natural substrates
   ids: KEGG R06827; MetaCyc 2.4.1.190-RXN; BRENDA BR44186
- luteolin-7-O-diglucuronide 4'-O-glucuronosyltransferase (EC 2.4.1.191): UDP-alpha-D-glucuronate + luteolin 7-O-[beta-D-glucuronosyl-(1->2)-beta-D-glucuronide] = UDP + luteolin 7-O-[beta-D-glucuronosyl-(1->2)-beta-D-glucuronide]-4'-O-beta-D-glucuronide
   note: luteolin-7-O-diglucuronide 4'-O-glucuronosyltransferase; natural substrates
   ids: KEGG R06828; MetaCyc 2.4.1.191-RXN; BRENDA BR44187
Gene names in square brackets are Swiss-Prot proteins with that EC number.